Organism: Homo sapiens
Type: enzyme
EC: 4.2.1.1
Location: Secreted
General function: Involved in carbonate dehydratase activity
Specific function: Reversible hydration of carbon dioxide. Its role in saliva is unknown.
Domains: Carb_anhydrase (PF00194)

## Reactions
Hydrogen carbonate = CO(2) + Water (experimental data)
reaction R00132 (experimental data)

## Associated metabolites
Zinc; Carbon dioxide; Water; Hydrogen carbonate; Zonisamide (PMID 19703035, 18537527, 18782051, 17762320, 17582922)

## Gene Ontology
Biological process: bicarbonate transport; one-carbon metabolic process; small molecule metabolic process
Cellular component: extracellular region; extracellular space; cytoplasm
Component: extracellular region
Function: cation binding; carbonate dehydratase activity; hydro-lyase activity; carbon-oxygen lyase activity; ion binding; transition metal ion binding; zinc ion binding; lyase activity; catalytic activity; binding; metal ion binding
Molecular function: zinc ion binding; metal ion binding; carbonate dehydratase activity
Process: metabolic process; cellular metabolic process; one-carbon metabolic process

## References
PMID 16710414, PMID 19186056, PMID 19206230, PMID 17314045, PMID 17705204, PMID 1899030, PMID 4628675

Protein: Carbonic anhydrase 6 (gene CA6, UniProt P23280, HMDBP10020, locus 1p36.2); also called CA-VI, Carbonate dehydratase VI, Carbonic anhydrase VI, Salivary carbonic anhydrase, Secreted carbonic anhydrase